OptFlux repository model iCM925: Lysine biosynthesis /// Lysine degradation
Organism: an organism that the file does not name
1 reaction and 1 gene.

- 2oxoadp + glu-L ⇌ L2aadp + akg in the cytoplasm. 2 aminoadipate transaminase (EC 2.6.1.39), encoded by Cbei_2083.